Tricarboxylic acid cycle in Xylella fastidiosa (strain 9a5c)

Class: Carbohydrate metabolism

Sub-pathway: (S)-malate from fumarate
Step 1 of 1: Fumarate hydratase class II, gene fumC (XF_1554), UniProt Q9PD25, EC 4.2.1.2
  (S)-malate = fumarate + H2O [RHEA:12460]
  Location: Cytoplasm
  Function: Involved in the TCA cycle. Catalyzes the stereospecific interconversion of fumarate to L-malate.
  Evidence for the pathway: by sequence model

Sub-pathway: oxaloacetate from (S)-malate (quinone route)
Step 1 of 1: Probable malate:quinone oxidoreductase, gene mqo (XF_0942), UniProt Q9PET6, EC 1.1.5.4
  (S)-malate + a quinone = a quinol + oxaloacetate [RHEA:46012]
  Cofactors: FAD
  Evidence for the pathway: by sequence model

Sub-pathway: succinate from succinyl-CoA (ligase route)
Step 1 of 1: Succinate--CoA ligase [ADP-forming] subunit beta, gene sucC (XF_2547), UniProt Q9PAH1, EC 6.2.1.5
  succinyl-CoA + ADP + phosphate => succinate + ATP + CoA [RHEA:17661]
  succinyl-CoA + GDP + phosphate => GTP + succinate + CoA [RHEA:22120]
  Cofactors: Mg(2+)
  Evidence for the pathway: by sequence model
